SPRY2: pathway-derived functional interactions
Reactome functional interaction network. Organism: Homo sapiens.

SPRY2 acts on [activation] PTPN1, PTPRC.
SPRY2 acts on [catalysis, same complex, shared input] RPS27A, UBA52, UBB, UBC.
SPRY2 inhibits (-) [inhibition] CBLB, CBLC, HRAS.
SPRY2 inhibits (-) and is acted on by [activation, catalysis, inhibition, same complex, shared input] EGF.
SPRY2 inhibits (-) and is acted on by [activation, catalysis, inhibition] SRC.
SPRY2 inhibits (-) and is acted on by [activation, inhibition, same complex, shared input] GRB2.
SPRY2 inhibits (-) and is acted on by [activation, inhibition, shared input] SHC1.
SPRY2 inhibits (-) and is acted on by [activation, inhibition] CSK, JAK2.
SPRY2 inhibits (-) and is acted on by [catalysis, inhibition, same complex, shared input] CBL.
SPRY2 inhibits (-) and is acted on by [catalysis, inhibition] ERBB2, ERBB4.
SPRY2 inhibits and is inhibited by (-) [inhibition, shared input] SOS1.
SPRY2 inhibits and is inhibited by (-) [inhibition] SOS2.
SPRY2 is acted on by [activation] MAPK1, MAPK3.
SPRY2 is acted on by [catalysis, same complex, shared input] AREG, BTC, EGFR, EPGN, EREG, HBEGF, TGFA.
SPRY2 is acted on by [catalysis] MKNK1, PTPN11.
SPRY2 is acted on by [expression control] CREB1, ETS1, SP1, TFAP2A.
SPRY2 is functionally linked, without direction, to [same complex, shared input] EPN1, EPS15, EPS15L1, HGS, PPP2CA, PPP2CB, PPP2R1A, SDC2, SH3GL2, SH3KBP1, STAM, STAM2.
SPRY2 is functionally linked, without direction, to [same complex] BRAF.
SPRY2 is inhibited by (-) [inhibition, same complex, shared input] FRS2.
SPRY2 is inhibited by (-) [inhibition] FGFR1, FGFR2, FGFR3, FGFR4, PIK3CB, PLCG1, RASA1, SHC3.